IKBKE+TBK1
Organism: Homo sapiens
Identifier: complex of Q14164_Q9UHD2

Regulation collected from pathway and interaction resources:
- Signalling regulators without a cited paper, each activates IKBKE+TBK1: AZI2+TANK+TBKBP1, TRAF3 [KEGG-MEDICUS]

Intercellular roles and location: intracellular, receptor